Reaction catalysed:
- 3-deoxy-alpha-D-manno-oct-2-ulosonate = D-arabinose + pyruvate
Rhea reactions: 3-deoxy-alpha-D-manno-oct-2-ulosonate = D-arabinose + pyruvate (RHEA:23340)

This is EC 4.1.2.23, 3-deoxy-D-manno-octulosonate aldolase.
Other names: 3-deoxy-D-manno-octulosonate D-arabinose-lyase
Class: Lyases (EC 4.-.-.-) > Carbon-carbon lyases (EC 4.1.-.-) > Aldehyde-lyases (EC 4.1.2.-)
